Mevalonate pathway diagram
Impact of protein prenylation inhibition on Mycobacterium leprae viability and IL-1β production in infected macrophages. Matheus da Silva Rocha, et al. J Bacteriol. 2025 Sep;207(9). PMC12445085, F1

Mevalonate pathway diagram. Blue arrows indicate the main pathway steps, and red arrows indicate the points of action of the inhibitors used in this study: (1) atorvastatin, (2) pamidronate, and (3) GGTi-298. HMGCR: 3-hydroxy-3-methylglutaryl coenzyme A reductase; FDPS: farnesyl diphosphate synthase; FNTA: farnesyl transferase; CAAX box, subunit alpha; PGGT1B: protein geranylgeranyl transferase type I subunit beta

Text mining of the figure suggests these Homo sapiens genes: HMGCR, FDPS, PGGT1B, FNTA
